Caption: Summary of the Effects on the Classical Secretory Pathway of TG- or Simulated Ischemia-induced ER Stress. - Part A- In cardiac myocytes, ER/SR-resident proteins are depicted as red, and secreted proteins as black within the ER lumen. Under control conditions, ER/SR-resident proteins are not secreted while secreted proteins are properly folded, routed through the Golgi, and eventually released into the media. Part B- Upon treatment with TG or sI, most ER luminal proteins that should be secreted misfold, do not traffic through the Golgi, and are therefore not secreted. However, in contrast to TM, treatment with TG or sI stimulates the secretion of a group of ER/SR resident proteins that are not secreted under other conditions; in this study these proteins were identified as GRP94, GRP78 and CRT. When these three proteins are secreted, they act in an autocrine/paracrine manner to protect cells from the maladaptive effects of ER stress.
Paper: Proteomic analysis of the cardiac myocyte secretome reveals extracellular protective functions for the ER stress response. Erik A. Blackwood, et al. J Mol Cell Cardiol. ;143:132-144. PMC8597053, F7
Pathway figure: Proteomic analysis of the cardiac myocyte secretome reveals extracellular protective functions for the ER stress response
